Causal activity model. Organism: Mus musculus.

1. activity of Cuedc2 [mutant phenotype: PMID 27286733]
   is causally upstream of or within step 2 (protein stabilization) [mutant phenotype: PMID 27286733]
2. protein stabilization
   input: Gpx1 [PMID 27286733]
   occurs in: heart [PMID 27286733]
3. activity of Cuedc2 [mutant phenotype: PMID 27286733]
   is causally upstream of or within proteasomal protein catabolic process [mutant phenotype: PMID 27286733]
4. activity of Cuedc2 [mutant phenotype: PMID 27286733]
   is causally upstream of or within step 5 (protein ubiquitination) [mutant phenotype: PMID 27286733]
5. protein ubiquitination
   input: Gpx1 [PMID 27286733]
6. activity of Cuedc2 [mutant phenotype: PMID 27286733]
   is causally upstream of or within step 7 (response to redox state) [mutant phenotype: PMID 27286733]
7. response to redox state
   occurs in: cardiac muscle cell [PMID 27286733]
8. activity of Cuedc2 [mutant phenotype: PMID 27286733]
   is causally upstream of or within step 9 (reactive oxygen species metabolic process) [mutant phenotype: PMID 27286733]
9. reactive oxygen species metabolic process
   occurs in: cardiac muscle cell [PMID 27286733]
10. activity of Cuedc2 [mutant phenotype: PMID 27286733]
   is causally upstream of or within step 11 (intrinsic apoptotic signaling pathway in response to oxidative stress) [mutant phenotype: PMID 27286733]
11. intrinsic apoptotic signaling pathway in response to oxidative stress
   occurs in: cardiac muscle cell [PMID 27286733]
12. activity of Cuedc2 [mutant phenotype: PMID 27286733]
   is causally upstream of or within step 13 (response to wounding) [mutant phenotype: PMID 27286733]
13. response to wounding
   happens during: response to oxidative stress [PMID 27286733]
14. activity of Cuedc2 [mutant phenotype: PMID 27286733]
   is causally upstream of or within response to oxidative stress [mutant phenotype: PMID 27286733]

Gene products: Cuedc2, Gpx1

Model: Cuedc2 mouse PMID:27286733